Causal activity model. Organism: Danio rerio.

1. activity of cfap20 [mutant phenotype: PMID 36329026]
   is causally upstream of or within retina homeostasis [mutant phenotype: PMID 36329026]

2. activity of cfap20 [mutant phenotype: PMID 36329026]
   is causally upstream of or within notochord morphogenesis [mutant phenotype: PMID 36329026]

3. activity of cfap20 [mutant phenotype: PMID 36329026]
   is causally upstream of or within determination of heart left/right asymmetry [mutant phenotype: PMID 36329026]
Other statements:
- cfap20
- determination of heart left/right asymmetry
- molecular_function
- notochord morphogenesis
- retina homeostasis

Gene products: cfap20

Model: Retina homeostasis enabled by cfap20 Drer